Regulon: HrcA regulon
Species: Streptococcus sanguinis SK36
Database: RegPrecise 3
Biological process: Heat shock response
Effector: Heat shock
Regulator family: HrcA
Regulator locus tag: SSA_2009
Regulog: HrcA - Streptococcaceae
Regulator type: Transcription factor
Regulation mode: repressor
Size: 4 genes in 2 operons
Method: comparative genomics reconstruction; positions are relative to the first gene's start codon

Regulated operons:
- hrcA-grpE. Sites: TTAGCACTCTTGTAAAAAGAGTGCTAA at -142 (score 8); TTAGCACTCGAGGTGATTGAGTGCTAA at -59 (score 7). Genes: hrcA (SSA_2009): Heat shock response transcriptional regulator HrcA, HrcA family; grpE (SSA_2008): Heat shock protein GrpE.
- groS-groL. Site: TTAGCACTCGATAGTTTAGAGTGCTAA at -51 (score 7.3). Genes: groS (SSA_0225): Heat shock protein 60 family co-chaperone GroES; groL (SSA_0226): Heat shock protein 60 family chaperone GroEL.
